RRP1B: pathway-derived functional interactions
Reactome functional interaction network. Organism: Homo sapiens.

RRP1B is acted on by [expression control] E2F1, MAX, MYC, TCF7L2.